Regulator: CASP8
Type: protein
Organism: Homo sapiens
Identifier: Q14790
Protein name: Caspase-8

Targets:
- CASP8 up-regulates Apoptosis (phenotype) (indirect). PMID 14585074
- CASP8 up-regulates the activity of CASP9 (indirect). PMID 10988287
- CASP8 up-regulates the activity of CYCS (indirect). PMID 10364179
- CASP8 up-regulates Cell_death (phenotype) (indirect). PMID 14585074
- CASP8 up-regulates CASP8AP2 by binding. PMID 17245429
- CASP8 is a component of Caspase 8 complex (complex); regulator modified by cleavage:Asp216. PMID 10508785
- CASP8 up-regulates the activity of BID by cleavage at Asp60. PMID 9727492
- CASP8 up-regulates the activity of CASP3 by cleavage. PMID 21295084, PMID 16964285, PMID 10988287
- CASP8 up-regulates CASP6 by cleavage. PMID 9727491
- CASP8 up-regulates CASP7 by cleavage. PMID 18073771, PMID 9727491
- CASP8 up-regulates the activity of PSEN1 by cleavage at Asp345, Asp333. PMID 10069390
- CASP8 up-regulates the activity of PSEN2 by cleavage at Asp326, Asp329. PMID 10069390
- CASP8 down-regulates the activity of RIPK1 by cleavage at Asp324. PMID 10521396
- CASP8 down-regulates the activity of RNF31 by cleavage at Asp387, Asp348. PMID 32122970